Acd (MGI:MGI:87873)
Organism: Mus musculus
Type: Gene Ontology causal activity model

Annotated activities:
- Acd acts causally upstream of or within skeletal system development (results in development of axial skeleton cervical region) [mutant phenotype: PMID 15537664]
- Acd acts causally upstream of or within segmentation [mutant phenotype: PMID 15537664]
- Acd acts causally upstream of or within urogenital system development [mutant phenotype: PMID 15537664]
- Acd acts causally upstream of or within skeletal system development (results in development of tail) [mutant phenotype: PMID 15537664]
- Acd acts causally upstream of or within telomere maintenance [sequence orthology: GO_REF:0000008]
- Acd acts causally upstream of or within embryonic limb morphogenesis [mutant phenotype: PMID 15537664]
- Acd has protein binding; input Pot1a [physical interaction: PMID 17053789]
- Acd has protein binding; input Pot1b [physical interaction: PMID 17053789]